Selenocystathionine (cpd03398) in ModelSEED biochemistry

formula C7H14N2O4Se, charge 0, mass 269.0; SMILES [NH3+][C@@H](CC[Se]C[C@H]([NH3+])C(=O)[O-])C(=O)[O-]; InChIKey ZNWYDQPOUQRDLY-WHFBIAKZSA-N

Synonyms: (2S)-2-ammonio-4-{[(2R)-2-ammonio-2-carboxylatoethyl]selanyl}butanoate; (2S)-2-azaniumyl-4-{[(2R)-2-azaniumyl-2-carboxylatoethyl]selanyl}butanoate; L-Selenocystathionine; L-selenocystathionine

KEGG C05699, C08297; MetaCyc CPD-13717; ChEBI 62226; BiGG selcyst

Formed in:
- L-Serine + Selenohomocysteine => H2O + Selenocystathionine (rxn03380, EC 4.2.1.22)
- Selenocysteine + O-Acetylhomoserine <=> Acetate + H+ + Selenocystathionine (rxn03382, EC 2.5.1.48)
- Selenocysteine + O-Succinylhomoserine <=> Succinate + H+ + Selenocystathionine (rxn03383, EC 2.5.1.48)
- Selenocysteine + O-Phosphorylhomoserine <=> Phosphate + Selenocystathionine (rxn06820, EC 2.5.1.48)
- O-Phospho-L-homoserine + Selenocysteine <=> Phosphate + Selenocystathionine (rxn15500, EC 2.5.1.-, 2.5.1.48)
- O-Acetyl-L-homoserine + Selenocysteine => Acetate + H+ + Selenocystathionine (rxn31265, EC 1.1.1.124, 1.1.1.138)
- O-Succinyl-L-homoserine + Selenocysteine => Succinate + H+ + Selenocystathionine (rxn31266, EC 1.1.1.124, 1.1.1.138)
- Selenocysteine + C05700 <=> Acetate + Selenocystathionine (rxn31686, EC 2.5.1.48)
- Selenocysteine + C05701 <=> Succinate + Selenocystathionine (rxn31687, EC 2.5.1.48)
Consumed in:
- H2O + Selenocystathionine <=> NH3 + 2-Oxobutyrate + Selenocysteine (rxn03374, EC 4.4.1.1)
- H2O + Selenocystathionine <=> NH3 + Pyruvate + Selenohomocysteine (rxn03379, EC 4.4.1.8)
- Selenocystathionine <=> Dehydroalanine + Selenohomocysteine (rxn43082)